# C4a-C8x:O4a+*-*+N5x:C2b-C8x; N1a-N5x:*-C8x:C2c-C8y
KEGG reaction class RC01120 (atom-type changes at the reaction centre, the different atoms and the matched atoms)

## Substrate-product pairs
2-Aminomuconate semialdehyde / Picolinic acid
Quinolinate / 2-Amino-3-carboxymuconate semialdehyde

## Reactions
2-Aminomuconate semialdehyde <=> Picolinic acid + H2O (R11022)
Quinolinate + H2O <=> 2-Amino-3-carboxymuconate semialdehyde (R04293)
